Olfr432 (MGI:MGI:3030266)
GO-CAM causal activity model. Organism: Mus musculus.

Annotated activities:
- Or10aa3 acts causally upstream of or within sensory perception of smell [sequence alignment: PMID 14611657]
- Or10aa3 acts causally upstream of or within G protein-coupled receptor signaling pathway [sequence alignment: PMID 14611657]
- Or10aa3 has olfactory receptor activity [sequence alignment: PMID 14611657]
Other statements:
- Or10aa3 (located in membrane) [sequence alignment: PMID 14611657]